MNXR158537: Very-Long-Chain Enoyl Coenzyme A Reductase

Reaction: H(+) (MNXM1) + NADPH (MNXM738702) + Trans,Cis,Cis,Cis-2,13,16,19-Docosatetraenoyl Coenzyme A (MNXM744590) = NADP(+) (MNXM5) + (13Z,16Z,19Z)-docosatrienoyl-CoA (MNXM744528)
Mass and charge balanced.
Compounds:
- H(+) (MNXM1; mnx:PROTON), H, charge 1, SMILES [H+]
- NADPH (MNXM738702; chebi:57783), C21H26N7O17P3, charge -4, SMILES NC(=O)C1=CN([C@@H]2O[C@H](COP(=O)([O-])OP(=O)([O-])OC[C@H]3O[C@@H](N4C=NC5=C4N=CN=C5N)[C@H](OP(=O)([O-])[O-])[C@@H]3O)[C@@H](O)[C@H]2O)C=CC1
- Trans,Cis,Cis,Cis-2,13,16,19-Docosatetraenoyl Coenzyme A (MNXM744590; biggM:M03006), C43H66N7O17P3S, charge -4, SMILES CC/C=C\C/C=C\C/C=C\CCCCCCCCC/C=C/C(=O)SCCNC(=O)CCNC(=O)[C@H](O)C(C)(C)COP(=O)([O-])OP(=O)([O-])OC[C@H]1O[C@@H](N2C=NC3=C(N)N=CN=C32)[C@H](O)[C@@H]1OP(=O)([O-])[O-]
- NADP(+) (MNXM5; chebi:58349), C21H25N7O17P3, charge -3, SMILES NC(=O)C1=CC=C[N+]([C@@H]2O[C@H](COP(=O)([O-])OP(=O)([O-])OC[C@H]3O[C@@H](N4C=NC5=C4N=CN=C5N)[C@H](OP(=O)([O-])[O-])[C@@H]3O)[C@@H](O)[C@H]2O)=C1
- (13Z,16Z,19Z)-docosatrienoyl-CoA (MNXM744528; chebi:232574), C43H68N7O17P3S, charge -4, SMILES CC/C=C\C/C=C\C/C=C\CCCCCCCCCCCC(=O)SCCNC(=O)CCNC(=O)[C@H](O)C(C)(C)COP(=O)([O-])OP(=O)([O-])OC[C@H]1O[C@@H](N2C=NC3=C2N=CN=C3N)[C@H](O)[C@@H]1OP(=O)([O-])[O-]

The same reaction in each source database:
- BiGG HMR_2543 (Very-Long-Chain Enoyl Coenzyme A Reductase): Nicotinamide adenine dinucleotide phosphate + 13Z,16Z,19Z-Docosatrienoyl Coenzyme A = H+ + Nicotinamide adenine dinucleotide phosphate - reduced + Trans,Cis,Cis,Cis-2,13,16,19-Docosatetraenoyl Coenzyme A
